Organism: Homo sapiens
Source: DisGeNet, disease

Members (4):
- APOA1, B2M, FGA, LYZ

Category: Amyloidosis, familial visceral